KIAA0232 (Homo sapiens): relations recorded in Comparative Toxicogenomics Database
Gene-to-gene relations here were derived automatically, often by joining two papers through a shared chemical. They need not mean that one gene acts on the other.

KIAA0232 has its expression controlled by INS [PMID 28628672].
KIAA0232 has its state changed by AQP7 [PMID 11972053, 32406909]; AQP9 [PMID 11972053, 19341753, 32406909]; AS3MT [PMID 28537708, 32406909]; CTSL [PMID 23968587, 32406909]; GSTO1 [PMID 16930657, 32406909]; PNP [PMID 12928150, 19248796, 32406909]; SLCO1B1 [PMID 16479312, 32406909].
KIAA0232 is affected by 3-isobutyl-1-methyl-7H-xanthine [PMID 28628672]; Arsenic [PMID 25304211]; FR900359 [PMID 37730182]; Lactic Acid [PMID 30851411]; N(alpha)-methyl-L-tryptophan [PMID 31054353]; Resveratrol [PMID 23557933]; Silver [PMID 26014281]; T-2 toxin [PMID 31863870]; aflatoxin B1 [PMID 30157460]; all-trans-retinoic acid [PMID 23724009]; aristolochic acid A [PMID 33212167]; arsenite(3-) [PMID 32406909]; benzo[a]pyrene [PMID 27901495]; benzo[a]pyrene diol epoxide I [PMID 20018196, 26238291]; bisphenol F [PMID 28628672]; caffeine [PMID 35688186]; copper(II) sulfate [PMID 19549813]; dexamethasone [PMID 28628672]; folic acid [PMID 21867686]; indometacin [PMID 28628672]; leflunomide [PMID 28988120]; methylmercury chloride [PMID 28001369]; valproic acid [PMID 23179753, 28001369, 29154799].
KIAA0232 is in a complex with G3BP1.